A human disease entry

Genes
* SMAD4 (SMAD family member 4)

Pathways
* Cell cycle (hsa04110)
* Wnt signaling pathway (hsa04310)
* TGF-beta signaling pathway (hsa04350)
* Hippo signaling pathway (hsa04390)

Networks
* TGFB signaling (nt06507)

This disease is Myhre syndrome.
KEGG disease H02102
Category: Congenital malformation

Myhre syndrome (MYHRS) is a developmental disorder characterized by reduced growth, generalized muscular hypertrophy, facial dysmorphism, deafness, cognitive deficits, joint stiffness, and skeletal anomalies. Heterozygous missense mutations in SMAD4 cause this disease. SMAD4 plays a pivotal role in the bone morphogenetic pathway and TGF-beta signaling.

Classification
* Human diseases in ICD-11 classification > 20 Developmental anomalies > Multiple developmental anomalies or syndromes > LD2F  Syndromes with multiple structural anomalies, without predominant body system involvement
* Pathway-based classification of diseases > Signal transduction > nt06507  TGFB signaling

Cross-references
* ICD-11: LD2F.1Y
* MeSH: C537620
* OMIM: 139210

References
* Caputo V et al. A restricted spectrum of mutations in the SMAD4 tumor-suppressor gene underlies Myhre syndrome. Am J Hum Genet 90:161-9 (2012) doi:10.1016/j.ajhg.2011.12.011
* Le Goff C et al. Mutations at a single codon in Mad homology 2 domain of SMAD4 cause Myhre syndrome. Nat Genet 44:85-8 (2011) doi:10.1038/ng.1016
